# HES7
Organism: Homo sapiens
Identifier: Q9BYE0
Protein name: Transcription factor HES-7

Regulation collected from pathway and interaction resources:
- Signalling regulators without a cited paper, each activates HES7: NOTCH1, RBPJ [Wang]
- CTNNB1 (Catenin beta-1) induces transcription of HES7 [Pavlidis2021; PMID 23326414]
- LEF1 (Lymphoid enhancer-binding factor 1) induces transcription of HES7 [Pavlidis2021; PMID 23326414]
- NOTCH1 (Neurogenic locus notch homolog protein 1) induces transcription of HES7 [Pavlidis2021; PMID 23326414]
- RBPJ (Recombining binding protein suppressor of hairless) induces transcription of HES7 [TFactS; PMID 11260262]
- TBX6 (T-box transcription factor TBX6) induces transcription of HES7 [ExTRI, NTNU.Curated, Pavlidis2021; PMID 23326414]

Intercellular roles and location: intracellular